Candidate Homo sapiens genes, from OCR of the figure and alias matching: CDC42, IL17A, CD28, JARID2, DUSP19, CP, KRT10, MAP3K9, DIXDC1, PRR11, PLK1, GTSE1, TUBA1C, TPX2, CD4, NDC80, SERPINB13, ZWINT, TICRR, TXN, PRC1, AURKA, EIF6, IQGAP3, NUF2, NPL, PTGER2, ASPM, KIFC1, UACA, TMOD2, TNFRSF19, DEPDC1, KIF18B, CKAP2L, SKAP1, TREM1, DGKA, SLC2A1, KLK7, PKP3, IL7, DSG3, PBK, IFNL2, STAP2, KRT14, PTK6, KRT4, TMPRSS4, MPDZ, AQP3, KRT5, LETM1, STXBP4, PKP1, DSC3, KRT3, KRT23, SPRR3, TEF, DSP

Caption: Pathway and network analyses showing major cellular processes associated with persistence of BD. A) Pathway analysis showing top 20 pathways with significant alteration of activity in persistent versus regressive BD. Red indicates that the majority of the persistence related genes associated with a given pathway are up-regulated, green indicates predominant down-regulation. Lines connecting pathways indicate that genes are present in both pathways. Intensity of color indicates degree of significance as described in color bar. B) Inflammation associated, differentially expressed genes are predominantly down-regulated and are strongly associated with T-helper lymphocyte and dendritic cell networks. C) The majority of cell cycle progression network associated genes are up-regulated and PLK1 shows the most numerous regulatory interactions. D) The majority of morphology of epidermis network associated genes are up-regulated and include a number of keratins and desmosomal (desmoglein, desmocollins, plakins) genes.
Paper: Altered cell-cycle control, inflammation and adhesion in high-risk persistent bronchial dysplasia. Daniel T. Merrick, et al. Cancer Res. 2018 Sep 1;78(17):4971-4983. PMC6147150, Figure 2
Pathway figure: Pathway and network analyses showing major cellular processes associated with persistence of BD
